Pathway figure: Comprehensive Metabolomic Analysis Reveals Dynamic Metabolic Reprogramming in Hep3B Cells with Aflatoxin B1 Exposure
Paper: Comprehensive Metabolomic Analysis Reveals Dynamic Metabolic Reprogramming in Hep3B Cells with Aflatoxin B1 Exposure. Shufeng Wang, et al. Toxins (Basel). 2021 Jun;13(6):384. PMC8229485, F5

Caption: Schematic depiction of the significantly changed key metabolic pathways following AFB1 exposure and their connections. All altered pathways included the purine and pyrimidine metabolic pathways, fatty acid biosynthesis and β-oxidation, TCA cycle, glycolysis, hexosamine pathway, and biosynthesis of sialylation. Significantly downregulated metabolites are shown in green rectangular box, significantly upregulated metabolites are shown in orange rectangular box. Abbreviations (other than standard nucleotide or amino acid abbreviations): P: phosphate; PRPP: phosphoribosyl pyrophosphate; PC: phosphatidylcholine; PE: phosphatidyl ethanolamine; CoA: coenzyme A: aKG, a-ketoglutarate; OAA: oxaloacetic acid; GlcN6P: glucosamine 6-phosphate; UDP-GlcNAc: UDP-N-acetyl-glucosamine; ManNAc-6P: N-acyl-D-mannosamine 6-phosphate; Neu5Ac-9P: N-acylneuraminate 9-phosphate.
